Reaction: NAC [side 1] = NAC [side 2]
Mass and charge balanced. Transport between compartments.

The same reaction in each source database:
- ModelSEED: NAC [outside] = NAC [inside]

Names: Nicotinic acid uptake

Source identifiers: ModelSEED rxn05623
MetaNetX MNXR134974
